The canonical fungal ergosterol biosynthetic pathway
Regulation of Sterol Biosynthesis in the Human Fungal Pathogen Aspergillus fumigatus: Opportunities for Therapeutic Development. Sourabh Dhingra, et al. Front Microbiol. 2017;8:92. PMC5285346, F1

The canonical fungal ergosterol biosynthetic pathway. Biosynthesis of ergosterol from Acetyl-coA depicting intermediate steps and enzymes catalyzing the intermediate reactions. Known regulators of Erg genes are shown on right side, whereas anti-fungal agents targeting various pathway steps are shown on the left of the pathway. ∗Signifies the pathway differences in Aspergillus fumigatus and Saccharomyces cerevisiae. In S. cerevisiae, Cyp51 converts lanosterol into C4 methylated sterols which are demethylated by Erg24 and Erg25 into zymosterol. Erg6 then converts zymosterol into fecosterol.

Text mining of the figure suggests these Homo sapiens genes: ERG, CUZD1, MSMO1, KCNH6, DAP
